Pathway figure: Abscission Checkpoint: A Guardian of Chromosomal Stability
Paper: The Abscission Checkpoint: A Guardian of Chromosomal Stability. Eleni Petsalaki, et al. Cells. 2021 Dec;10(12):3350. PMC8699595, F2
Possible Homo sapiens genes, matched automatically to the figure's text: CHMP4B, ATM, CEP55, INCENP, CHMP4C

Caption: Abscission checkpoint pathways in higher eukaryotic cells. (a) Active Aurora B localizes inside the midbody center to delay abscission in late midbodies. (b) Abscission checkpoint signaling in normally segregating cells or cytokinesis with chromatin bridges. Signaling pathways that promote localization of the chromosomal passenger complex (CPC) inside the midbody center are shown in green background, a pathway of Aurora B activation at the midbody center is shown in pink, and signaling pathways that implement the abscission checkpoint downstream of Aurora B are in yellow background. p, phosphorylation. Unknown molecular events are indicated by question marks.
